Organism: Rattus norvegicus
Source: CORUM
Purification: coimmunoprecipitation
Reference: PMID 9817754

Subunits (5):
- Snap25 (synaptosome associated protein 25): Synaptosomal-associated protein 25
- Napa (NSF attachment protein alpha): Alpha-soluble NSF attachment protein
- Vamp2 (vesicle-associated membrane protein 2): Vesicle-associated membrane protein 2
- Stx12 (syntaxin 12): Syntaxin-12
- Vamp3 (vesicle-associated membrane protein 3): Vesicle-associated membrane protein 3

Complex: SNARE complex (Snap25, Vamp3, Vamp2, Napa, Stx12)
SNARE (N-ethylmaleimide-sensitive factor attachment protein receptor) complexes are responsible for membrane fusion in the secretory pathway. Entrez Gene says that stx12 is synonym to stx13.
Synonyms: SNARE complex (Snap25, Vamp3, Vamp2, Napa, Stx13)
Functions: vesicle fusion; synaptic vesicle transport; synaptic vesicle exocytosis
